MRPS31: innate immunity interactions
Curated in InnateDB. Organism: Homo sapiens.

MRPS31 interacts with STAT3 (physical association). pull down, epithelial cell, embryonic kidney cell line, PMID 21988832; affinity chromatography technology, PMID 21988832
ZNF707 interacts with MRPS31 (physical association). anti tag coimmunoprecipitation, epithelial cell, embryonic kidney cell line, PMID 26186194